MNXR165193: reaction in the MetaNetX namespace

Reaction: UDP (MNXM1102128) + H(+) (MNXM1) + gitoxigenin 3-O-beta-D-quinovoside (MNXM819587) = UDP-alpha-D-quinovose (MNXM1364008) + gitoxigenin (MNXM54995)
Mass and charge balanced.
Compounds:
- UDP (MNXM1102128; chebi:58223), C9H11N2O12P2, charge -3, SMILES O=C1C=CN([C@@H]2O[C@H](COP(=O)([O-])OP(=O)([O-])[O-])[C@@H](O)[C@H]2O)C(=O)N1
- H(+) (MNXM1; mnx:PROTON), H, charge 1, SMILES [H+]
- gitoxigenin 3-O-beta-D-quinovoside (MNXM819587; metacycM:CPD-22622), C29H44O9, charge 0, SMILES C[C@H]1O[C@@H](O[C@H]2CC[C@@]3(C)[C@H](CC[C@@H]4[C@@H]3CC[C@]3(C)[C@@H](C5=CC(=O)OC5)[C@@H](O)C[C@]43O)C2)[C@H](O)[C@@H](O)[C@@H]1O
- UDP-alpha-D-quinovose (MNXM1364008; metacycM:CPD-10544), C15H22N2O16P2, charge -2, SMILES C[C@H]1O[C@H](OP(=O)([O-])OP(=O)([O-])OC[C@H]2O[C@@H](N3C=CC(=O)NC3=O)[C@H](O)[C@@H]2O)[C@H](O)[C@@H](O)[C@@H]1O
- gitoxigenin (MNXM54995; chebi:38105), C23H34O5, charge 0, SMILES C[C@]12CC[C@H](O)C[C@H]1CC[C@@H]1[C@@H]2CC[C@]2(C)[C@@H](C3=CC(=O)OC3)[C@@H](O)C[C@]12O
EC numbers: 2.4.1.M58

The same reaction in each source database:
- MetaCyc RXN-20985: UDP-alpha-D-quinovose + gitoxigenin => gitoxigenin 3-O-beta-D-quinovoside + UDP + H+
